Pathway: ergot alkaloid biosynthesis
Organism: Arthroderma otae (strain ATCC MYA-4605 / CBS 113480) (Microsporum canis)

Class: Alkaloid biosynthesis

Member: Tryptophan dimethylallyltransferase, gene dmaW, UniProt C5FTN3, EC 2.5.1.34
  dimethylallyl diphosphate + L-tryptophan = 4-(3-methylbut-2-enyl)-L-tryptophan + diphosphate [RHEA:14173]
  Evidence for the pathway: curator inference (PMID:22403186)
Member: Catalase easC, gene easC, UniProt C5FTM9, EC 1.11.-.-
  Cofactors: heme
  Function: Catalase; part of the gene cluster that mediates the biosynthesis of fungal ergot alkaloid (PubMed:22403186). DmaW catalyzes the first step of ergot alkaloid biosynthesis by condensing dimethylallyl diphosphate (DMAP) and tryptophan to form 4-dimethylallyl-L-tryptophan (PubMed:22403186). The second step is catalyzed by the methyltransferase easF that methylates 4-dimethylallyl-L-tryptophan in the presence of S-adenosyl-L-methionine, resulting in the formation of 4-dimethylallyl-L-abrine (PubMed:22403186). The catalase easC and the FAD-dependent oxidoreductase easE then transform 4-dimethylallyl-L-abrine to chanoclavine-I which is further oxidized by easD in the presence of NAD(+), resulting in the formation of chanoclavine-I aldehyde (PubMed:22403186). Chanoclavine-I aldehyde is the precursor of ergoamides and ergopeptines in Clavicipitaceae, and clavine-type alcaloids such as fumiclavine in Trichocomaceae (PubMed:22403186). However, the metabolites downstream of chanoclavine-I aldehyde in Arthrodermataceae have not been identified yet (PubMed:22403186).
  Evidence for the pathway: curator inference (PMID:22403186)
Member: Chanoclavine-I dehydrogenase easD, gene easD, UniProt C5FTN0, EC 1.1.1.332
  chanoclavine-I + NAD(+) = chanoclavine-I aldehyde + NADH + H(+) [RHEA:33891]
  Evidence for the pathway: curator inference (PMID:22403186)
Member: FAD-linked oxidoreductase easE, gene easE, UniProt C5FTN2, EC 1.-.-.-
  Cofactors: FAD
  Function: FAD-linked oxidoreductase; part of the gene cluster that mediates the biosynthesis of fungal ergot alkaloid (PubMed:22403186). DmaW catalyzes the first step of ergot alkaloid biosynthesis by condensing dimethylallyl diphosphate (DMAP) and tryptophan to form 4-dimethylallyl-L-tryptophan (PubMed:22403186). The second step is catalyzed by the methyltransferase easF that methylates 4-dimethylallyl-L-tryptophan in the presence of S-adenosyl-L-methionine, resulting in the formation of 4-dimethylallyl-L-abrine (PubMed:22403186). The catalase easC and the FAD-dependent oxidoreductase easE then transform 4-dimethylallyl-L-abrine to chanoclavine-I which is further oxidized by easD in the presence of NAD(+), resulting in the formation of chanoclavine-I aldehyde (PubMed:22403186). Chanoclavine-I aldehyde is the precursor of ergoamides and ergopeptines in Clavicipitaceae, and clavine-type alcaloids such as fumiclavine in Trichocomaceae (PubMed:22403186). However, the metabolites downstream of chanoclavine-I aldehyde in Arthrodermataceae have not been identified yet (PubMed:22403186).
  Evidence for the pathway: curator inference (PMID:22403186)
Member: 4-dimethylallyltryptophan N-methyltransferase easF, gene easF, UniProt C5FTN1, EC 2.1.1.261
  4-(3-methylbut-2-enyl)-L-tryptophan + S-adenosyl-L-methionine = 4-(3-methylbut-2-enyl)-L-abrine + S-adenosyl-L-homocysteine + H(+) [RHEA:34435]
  Function: 4-dimethylallyltryptophan N-methyltransferase; part of the gene cluster that mediates the biosynthesis of fungal ergot alkaloid (PubMed:22403186). DmaW catalyzes the first step of ergot alkaloid biosynthesis by condensing dimethylallyl diphosphate (DMAP) and tryptophan to form 4-dimethylallyl-L-tryptophan (PubMed:22403186). The second step is catalyzed by the methyltransferase easF that methylates 4-dimethylallyl-L-tryptophan in the presence of S-adenosyl-L-methionine, resulting in the formation of 4-dimethylallyl-L-abrine (PubMed:22403186). The catalase easC and the FAD-dependent oxidoreductase easE then transform 4-dimethylallyl-L-abrine to chanoclavine-I which is further oxidized by easD in the presence of NAD(+), resulting in the formation of chanoclavine-I aldehyde (PubMed:22403186). Chanoclavine-I aldehyde is the precursor of ergoamides and ergopeptines in Clavicipitaceae, and clavine-type alcaloids such as fumiclavine in Trichocomaceae (PubMed:22403186). However, the metabolites downstream of chanoclavine-I aldehyde in Arthrodermataceae have not been identified yet (PubMed:22403186).
  Evidence for the pathway: curator inference (PMID:22403186)
